Pathway figure: miR-590 promotes cell proliferation and invasion in T-cell acute lymphoblastic leukaemia by inhibiting RB1
Paper: miR-590 promotes cell proliferation and invasion in T-cell acute lymphoblastic leukaemia by inhibiting RB1. Mei-hua Miao, et al. Oncotarget. 2016 Jun 28;7(26):39527-39534. PMC5129950, F1
Candidate Homo sapiens genes, from OCR of the figure and alias matching: PAK1IP1, ATM, ATR, MDM2, BMI1, SMAD4, SMAD3, MAX, CDC25A, CDK2, NRG1, SUV39H1, SIN3A

Caption: Red means this molecule was up-regulated in ALL, while green means down-regulated.
